MNXR121600: dihydrolipoyl dehydrogenase

Reaction: (R)-lipoamide + H(+) + NADPH = (R)-dihydrolipoamide + NADP(+)
Mass and charge balanced.
Compounds:
- (R)-lipoamide (MNXM1024; chebi:83094), C8H15NOS2, charge 0, SMILES NC(=O)CCCC[C@@H]1CCSS1
- H(+) (MNXM1; mnx:PROTON), H, charge 1, SMILES [H+]
- NADPH (MNXM738702; chebi:57783), C21H26N7O17P3, charge -4, SMILES NC(=O)C1=CN([C@@H]2O[C@H](COP(=O)([O-])OP(=O)([O-])OC[C@H]3O[C@@H](N4C=NC5=C4N=CN=C5N)[C@H](OP(=O)([O-])[O-])[C@@H]3O)[C@@H](O)[C@H]2O)C=CC1
- (R)-dihydrolipoamide (MNXM1277; chebi:43711), C8H17NOS2, charge 0, SMILES NC(=O)CCCC[C@@H](S)CCS
- NADP(+) (MNXM5; chebi:58349), C21H25N7O17P3, charge -3, SMILES NC(=O)C1=CC=C[N+]([C@@H]2O[C@H](COP(=O)([O-])OP(=O)([O-])OC[C@H]3O[C@@H](N4C=NC5=C4N=CN=C5N)[C@H](OP(=O)([O-])[O-])[C@@H]3O)[C@@H](O)[C@H]2O)=C1
EC numbers: 1.8.1; 1.8.1.4 (dihydrolipoyl dehydrogenase)

The same reaction in each source database:
- MetaCyc RXN-18329: dihydrolipoamide + NADP+ <=> lipoamide + NADPH + H+
- SABIO-RK 10165: NADP+ + Dihydrolipoamide = H+ + NADPH + Lipoamide
- ModelSEED rxn45532: NADP + Dihydrolipoamide = NADPH + H+ + Lipoamide
